MNXR150347: indole-3-acetaldehyde-oxime,NADPH:oxidoreductase

Reaction: 1-aci-nitro-2-(1H-indol-3-yl)ethane + NADP(+) + H2O = (E)-(indol-3-yl)acetaldehyde oxime + H(+) + O2 + NADPH
Mass and charge balanced.
EC numbers: 1.14.14.45 (aromatic aldoxime N-monooxygenase)

The same reaction in each source database:
- KEGG R08607 (indole-3-acetaldehyde-oxime,NADPH:oxidoreductase): Indole-3-acetaldehyde oxime + NADPH + Oxygen + H+ <=> Indole-3-acetaldoxime N-oxide + NADP+ + H2O
